Causal activity model. Organism: Homo sapiens.

1. protein serine/threonine kinase activator activity, enabled by RHEB [PMID 15854902, PMID 29236692]
   input: MTOR [PMID 15854902, PMID 29236692]
   occurs in: lysosomal membrane [PMID 24529379]
   part of: positive regulation of TORC1 signaling (part of cellular response to nutrient levels) [PMID 29236692]
   directly positively regulates (+) step 4 (MTOR protein serine/threonine kinase activity) [PMID 15854902, PMID 29236692]

2. protein serine/threonine kinase activity, enabled by TBK1 [PMID 31530866]
   input: RPTOR [PMID 31530866]
   part of: negative regulation of TORC1 signaling [PMID 31530866]
   directly negatively regulates (-) step 3 (RPTOR enzyme-substrate adaptor activity) [PMID 31530866]

3. enzyme-substrate adaptor activity, enabled by RPTOR [PMID 12747827]
   occurs in: lysosomal membrane [PMID 31601764]
   part of: TORC1 signaling (part of cellular response to nutrient levels) [PMID 12747827]
   directly positively regulates (+) step 4 (MTOR protein serine/threonine kinase activity) [PMID 12747827]

4. protein serine/threonine kinase activity, enabled by MTOR [PMID 29750193]
   occurs in: lysosomal membrane [PMID 30956113]
   part of: TORC1 signaling (part of cellular response to nutrient levels) [PMID 29750193]

Gene products: MTOR, RHEB, RPTOR, TBK1

Model: Inhibition of the canonical mTORC1 signaling via phosphorylation of RPTOR by TBK1 (Human)